Basimglurant (USAN/INN)
KEGG drug D10864

[Properties]
Formula: C18H13ClFN3
Exact mass: 325.0782
Mol weight: 325.76

[Efficacy]
Antidepressant

[Comment]
Treatment of major depressive disorder and symptoms of fragile X

[Cross-references]
CAS: 802906-73-6
PubChem: 319902664
